A pathway in Canis familiaris.

Steps of the pathway:
- Heteromeric G-protein leads to IP3 (dashed line)
- IP3 leads to [Phosphatidylinositol signaling system] (dashed line)
- IP3 leads to Ca²⁺
- Ca²⁺ leads to (RASGRP4, RASGRP1, RASGRF2, RASGRP2, RASGRP3, RASGRF1)
- Ca²⁺ leads to (PPP3CB, PPP3CC, PPP3R2, PPP3CA, PPP3R1) (dashed line)
- (RASGRP4, RASGRP1, RASGRF2, RASGRP2, RASGRP3, RASGRF1) leads to (RRAS {P}, HRAS {P}, RRAS2 {P}, MRAS {P}, NRAS {P}, KRAS {P})
- (RRAS {P}, HRAS {P}, RRAS2 {P}, MRAS {P}, NRAS {P}, KRAS {P}) leads to MOS:BRAF:RAF1 {P} complex
- MOS:BRAF:RAF1 {P} complex leads to (MAP2K1 {P at Ser222, P at Ser218}, MAP2K2 {P at Ser226, P at Ser222})
- (MAP2K1 {P at Ser222, P at Ser218}, MAP2K2 {P at Ser226, P at Ser222}) leads to (MAPK1 {P at Thr185, P at Tyr187}, MAPK3 {P at Thr202, P at Tyr204})
- (MAPK1 {P at Thr185, P at Tyr187}, MAPK3 {P at Thr202, P at Tyr204}) leads to MAPT {P}
- (MAPK1 {P at Thr185, P at Tyr187}, MAPK3 {P at Thr202, P at Tyr204}) leads to (PLA2G4D {P}, PLA2G4C {P}, PLA2G4A {P}, PLA2G4F {P}, PLA2G4B {P}, PLA2G4E {P})
- (MAPK1 {P at Thr185, P at Tyr187}, MAPK3 {P at Thr202, P at Tyr204}) leads to (RPS6KA3 {P}, MKNK1 {P}, MKNK2 {P})
- (MAPK1 {P at Thr185, P at Tyr187}, MAPK3 {P at Thr202, P at Tyr204}) leads to ELK4 {P}
- ELK4 {P} -- SRF
- SRF -> FOS (transcription/translation)
- FOS -> Proliferation, differentiation (transcription/translation)
- (PPP3CB, PPP3CC, PPP3R2, PPP3CA, PPP3R1) leads to NFATC1 {P}
- cAMP leads to PRKACA:PRKACB:PRKACG complex
- cAMP leads to RAPGEF2
- RAPGEF2 leads to (RRAS {P}, HRAS {P}, RRAS2 {P}, MRAS {P}, NRAS {P}, KRAS {P})
- Ca²⁺ leads to Ca²⁺ (catalysed by Calcium channels)
- DAG leads to (PRKCD, PRKCG, PRKCA)
- (PRKCD, PRKCG, PRKCA) leads to MOS:BRAF:RAF1 {P} complex
- (PRKCD, PRKCG, PRKCA) leads to (RRAS {P}, HRAS {P}, RRAS2 {P}, MRAS {P}, NRAS {P}, KRAS {P})
- PRKACA leads to (RAP1A {P}, RAP1B {P at Ser179})
- (RAP1A {P}, RAP1B {P at Ser179}) leads to BRAF
- BDNF binds (NTRK1, NTRK2)
- (NTRK1, NTRK2) -- GRB2
- GRB2 leads to (RRAS {P}, HRAS {P}, RRAS2 {P}, MRAS {P}, NRAS {P}, KRAS {P}) (catalysed by (SOS2, SOS1))
- MKNK1 {P} leads to ATF4 {P}
- EGF binds EGFR
- EGFR -- GRB2
- ELK1 {P at Ser389, P at Ser383, P at Ser324} -- SRF
- Fibroblast growth factors binds (FGFR1, FGFR2, FGFR3, FGFR4)
- (FGFR1, FGFR2, FGFR3, FGFR4) -- GRB2
- PTP (PTPN7, PTPRR, PTPN5, DUSP3) inhibits JNK (MAPK9 {P}, MAPK10 {P}, MAPK8 {P})
- PTP (PTPN7, PTPRR, PTPN5, DUSP3) inhibits p38 (MAPK14 {P}, MAPK12 {P}, MAPK13 {P}, MAPK11 {P})
- JNK (MAPK9 {P}, MAPK10 {P}, MAPK8 {P}) inhibits NFATC1 {P}
- JNK (MAPK9 {P}, MAPK10 {P}, MAPK8 {P}) leads to JUN {P at Ser73, P at Ser63}:JUND {P} complex
- JNK (MAPK9 {P}, MAPK10 {P}, MAPK8 {P}) leads to (ATF2 {P}, ELK1 {P}, TP53 {P})
- JUN {P at Ser73, P at Ser63}:JUND {P} complex -> Proliferation, differentiation, inflammation ([Apoptosis]) (transcription/translation)
- p38 (MAPK14 {P}, MAPK12 {P}, MAPK13 {P}, MAPK11 {P}) leads to (ATF2 {P}, ELK1 {P}, TP53 {P})
- p38 (MAPK14 {P}, MAPK12 {P}, MAPK13 {P}, MAPK11 {P}) leads to (MEF2C {P}, MAX {P}, ELK4 {P}, DDIT3 {P})
- p38 (MAPK14 {P}, MAPK12 {P}, MAPK13 {P}, MAPK11 {P}) leads to RPS6KA5 {P}
- (MEF2C {P}, MAX {P}, ELK4 {P}, DDIT3 {P}) -> Proliferation, differentiation, inflammation ([Apoptosis]) (transcription/translation)
- PTPRR inhibits (MAPK1 {P at Thr185, P at Tyr187}, MAPK3 {P at Thr202, P at Tyr204})
- (NF1, RASA1) inhibits (RRAS {P}, HRAS {P}, RRAS2 {P}, MRAS {P}, NRAS {P}, KRAS {P})
- (PDGFB, PDGFA) binds PDGFRB
- PDGFRB -- GRB2
- MKP (DUSP1, DUSP10, DUSP4, DUSP8, DUSP7, DUSP9, DUSP2, DUSP16, DUSP6) inhibits (MAPK1 {P at Thr185, P at Tyr187}, MAPK3 {P at Thr202, P at Tyr204})
- MKP (DUSP1, DUSP10, DUSP4, DUSP8, DUSP7, DUSP9, DUSP2, DUSP16, DUSP6) inhibits MAPK13 {P}
- (GNA12, GNG12) leads to RASA2
- RASA2 inhibits (RRAS {P}, HRAS {P}, RRAS2 {P}, MRAS {P}, NRAS {P}, KRAS {P})
- MAP3K8 leads to (MAP2K1 {P at Ser222, P at Ser218}, MAP2K2 {P at Ser226, P at Ser222})
- LRRK2 stimulates MAP2K4 {P} (PMID 22539006)
- MAP2K4 {P} leads to JNK (MAPK9 {P}, MAPK10 {P}, MAPK8 {P})
- MAP4K3 leads to MAP3K1 {P}
- MAP3K1 {P} leads to MAP2K4 {P}
- MAP4K4 leads to MAP3K1 {P}
- MAP4K1 leads to MAP3K11 {P}
- MAP3K11 {P} leads to MAP2K7 {P}
- MAP2K7 {P} leads to JNK (MAPK9 {P}, MAPK10 {P}, MAPK8 {P})
- (RAC2, RAC1, CDC42, RAC3) leads to MAP3K1 {P}
- (RAC2, RAC1, CDC42, RAC3) leads to (PAK2, PAK1)
- PAK1 leads to MAP3K2 {P}
- (HSPA8, HSPA6, HSPA1A, HSPA1B, HSPA1L (LOC474850), HSPA2) inhibits JNK (MAPK9 {P}, MAPK10 {P}, MAPK8 {P})
- TP53 {P} leads to [p53 signaling pathway]
- (AKT3, AKT2, AKT1) inhibits MAP2K4 {P}
- (AKT3, AKT2, AKT1) inhibits MAP3K5 {P}
- MAP3K5 {P} leads to (MAP2K3 {P}, MAP2K6 {P})
- (MAP2K3 {P}, MAP2K6 {P}) leads to MAPK12 {P}
- PPM1A inhibits MAP2K7 {P}
- PPM1A inhibits (MAP2K3 {P}, MAP2K6 {P})
- TNF binds TNFRSF1A
- (IL1A, IL1B) binds IL1R2
- (IL1R1, IL1R2) leads to CASP3
- (IL1R1, IL1R2) leads to TRAF2
- (IL1R1, IL1R2) leads to TAB1 (dashed line)
- (IL1R1, IL1R2) leads to TRAF6 (dashed line)
- CASP3 leads to MAP3K1 {P}
- CASP3 leads to (PAK2, PAK1)
- CASP3 leads to (STK4, STK3)
- TRAF2 leads to MAP3K1 {P}
- TRAF2 leads to MAP4K2
- TRAF2 leads to MAP3K5 {P}
- TAB1 leads to MAP3K7 {P}
- MAP3K7 {P} leads to (IKBKG, IKBKB {P at Ser181, P at Ser177}, MAP3K14, CHUK {P at Thr23})
- MAP3K7 {P} leads to NLK {P}
- (IKBKG, IKBKB {P at Ser181, P at Ser177}, MAP3K14, CHUK {P at Thr23}) leads to (NFKB1, NFKB2, RELA, RELB) (dashed line)
- (NFKB1, NFKB2, RELA, RELB) leads to Proliferation, inflammation, anti-apoptosis (dashed line)
- NLK {P} leads to [Wnt signaling pathway] (dashed line)
- TRAF6 -- TAB2
- TRAF6 -- ECSIT
- TAB2 leads to MAP3K7 {P}
- FASLG binds FAS
- FAS leads to DAXX
- DAXX leads to MAP3K5 {P}
- (PPP5C, PPP5D1) inhibits MAP3K5 {P}
- (TGFB1, TGFB2, TGFB3) binds (TGFBR1, TGFBR2)
- (TGFBR1, TGFBR2) leads to DAXX
- LPS binds CD14
- CD14 leads to TAB1 (dashed line)
- PPM1B inhibits MAP3K7 {P}
- (MAPKAPK2 {P}, CDC25B {P}, MAPKAPK5 {P}, RPS6KA5 {P}, RPS6KA4 {P}, MAPKAPK3 {P}) leads to HSPB1 {P}
- (MAPKAPK2 {P}, CDC25B {P}, MAPKAPK5 {P}, RPS6KA5 {P}, RPS6KA4 {P}, MAPKAPK3 {P}) leads to ATF4 {P}
- DNA damage leads to GADD45A (dashed line)
- GADD45A leads to MAP3K4 (PMID 17726008)
- Serum, EGF, reactive oxygen species. or Srk tyrokinase downstream leads to MAP2K5 (dashed line)
- MAP2K5 leads to MAPK7 {P}
- MAPK7 {P} leads to NR4A1 {P}
- NR4A1 {P} -> Proliferation, differentiation (transcription/translation)

Also drawn, without a connecting line: (CRK, CRKL); (ARRB2, ARRB1); STMN1 {P}; FGF8; FGF4; FGF20; FGF9; FGF1; FGF21; FGF10; FGF2; FGF22; FGF11; FGF3; FGF23; NGF; FGF12; FGF18; FGF13; FGF5; FGF17; NTF3; FGF14; FGF6; FGF16; NTF4; LAMTOR3; FGF7; FGF19; MAPK8IP3; MAP3K13; MAP3K12; MAP3K20; MAP3K6

Gene products (241): TRAF6, MEF2C, SRF, RPS6KA3, MAP2K3, ELK4, RAP1A, CRK, IL1A, PDGFB, AKT3, ECSIT, MAP3K13, RASGRP4, MAP3K7, MAPK9, GRB2, MKNK1, DUSP1, STMN1, ELK1, EGFR, PPP3CB, PPP3CC, MAP4K1, NFATC1, ARRB2, MAPT, RASGRP1, RAP1B, CD14, IKBKG, BDNF, DAXX, MAPK10, TNF, MOS, STK4, MAPK14, IKBKB, ARRB1, LRRK2, CASP3, FLNA, PRKACA, MAPKAPK2, TNFRSF1A, MAP3K14, HSPB1, MAP3K20, GNA12, TGFB1, MAP3K1, MAP3K2, MAX, DUSP10, RASGRF2, MAP4K4, PDGFRB, TAB1, MAP3K4, GADD45A, MAP2K5, CDC25B, IL1R1, RAC2, PRKCD, PPP5C, MAP2K1, RAC1, PTPN7, IL1R2, TAB2, TGFBR1, MAPK1, PTPRR, PTPN5, PLA2G4D, BRAF, NTRK1, ATF2, MAP2K4, FOS, PRKCG, MYC, SOS2, TGFB2, MAPK7, DUSP4, CACNG3, HSPA8, MAPK12, MAPK8IP1, PPM1A, IL1B, TRAF2, MAPK13, TAOK1, MAP2K6, DUSP8, AKT2, MAPKAPK5, RASA2, DUSP7, PPP3R2, FGFR1, TGFB3, PPP3CA, EGF, DDIT3, MAP3K6, MAP3K8, NGF, CRKL, TAOK2, MAPK3, MAPK8, NR4A1, PRKCA, ATF4, NTF4, PDGFA, NTRK2, FASLG, PPM1B, FGFR2, CDC42, FGFR3, LAMTOR3, FGFR4, JUN, SOS1, JUND, RRAS, HRAS, RPS6KA5, MAP3K12, TP53, RRAS2, NFKB1, GNG12, NF1, RASGRP2, AKT1, RASGRP3, RASA1, RASGRF1, NTF3, RAPGEF2, PRKACB, HSPA1A, STK3, DUSP3, MAP4K3, CHUK, TGFBR2, NFKB2, MAP4K2, RELA, MAP2K7, RELB, PPP3R1, DUSP9, NLK, DUSP2, DUSP16, FAS, MKNK2, PLA2G4A, PLA2G15, MAP3K5, MAP3K11, TAOK3, DUSP6, MAP2K2, MAPK11, RPS6KA4, MAPKAPK3, RAC3, MAPK8IP2, MAPK8IP3, FLNB, FLNC, LOC474850, HSPA2, MRAS, NRAS, KRAS, RAF1, PLA2G4F, PLA2G4B, PLA2G4E, CACNG2, CACNG5, CACNG4, CACNA2D3, CACNG8, CACNG7, CACNG6, CACNA1A, CACNA1B, CACNA1C, CACNA1D, CACNA1E, CACNA1F, CACNA1S, CACNA2D1, CACNB1, CACNB2, CACNB3, CACNB4, CACNG1, CACNA1I, CACNA1H, CACNA1G, CACNA2D2, CACNA2D4, FGF4, FGF1, FGF2, FGF3, FGF5, FGF6, FGF7, FGF8, FGF9, FGF10, FGF11, FGF12, FGF13, FGF14, FGF20, FGF21, FGF22, FGF23, FGF18, FGF17, FGF16, FGF19, PAK2, PAK1

Small molecules: LPS (CHEBI:16412), IP3 (CHEBI:16595), Ca²⁺ (HMDB0000464), cAMP (HMDB0000058), DAG (CHEBI:18035)

This is the pathway: MAPK signaling pathway
Organism: Canis familiaris. WikiPathways WP1114.
This pathway was inferred from Homo sapiens pathway WP382 (r95114)] with a 94.0% conversion rate.
Classified as: mitogen activated protein kinase signaling pathway

The mitogen-activated protein kinase (MAPK) cascade is a highly conserved module that is involved in various cellular functions, including cell proliferation, differentiation and migration. Mammals express at least four distinctly regulated groups of MAPKs, extracellular signal-related kinases (ERK)-1/2, Jun amino-terminal kinases (JNK1/2/3), p38 proteins (p38alpha/beta/gamma/delta) and ERK5, that are activated by specific MAPKKs: MEK1/2 for ERK1/2, MKK3/6 for the p38, MKK4/7 (JNKK1/2) for the JNKs, and MEK5 for ERK5. Each MAPKK, however, can be activated by more than one MAPKKK, increasing the complexity and diversity of MAPK signalling. Presumably each MAPKKK confers responsiveness to distinct stimuli. For example, activation of ERK1/2 by growth factors depends on the MAPKKK c-Raf, but other MAPKKKs may activate ERK1/2 in response to pro-inflammatory stimuli.

Source KEGG.

Linked pathways: Wnt signaling pathway; Apoptosis; Cell cycle; p53 signaling pathway; Phosphatidylinositol signaling system
Diagram labels: Legend; Activating mutation; Fibroblast growth factors; Classical MAP kinase Pathway; Scaffold; JNK & p38 MAP kinase pathway; ERK5 pathway
References:
- Cho H et al. (2003) Silica induces nuclear factor-kappaB activation through TAK1 and NIK in Rat2 cell line. Toxicol Lett. PMID 12849693
- Chen CY et al. (2012) (G2019S) LRRK2 activates MKK4-JNK pathway and causes degeneration of SN dopaminergic neurons in a transgenic mouse model of PD. Cell Death Differ. PMID 22539006
- Harper SJ et al. (2001) Signalling for survival and death in neurones: the role of stress-activated kinases, JNK and p38. Cell Signal. PMID 11369511
- Abell AN et al. (2007) MEKK4 stimulation of p38 and JNK activity is negatively regulated by GSK3beta. J Biol Chem. PMID 17726008
- Dent P et al. (2003) MAPK pathways in radiation responses. Oncogene. PMID 12947395
- Chen Z et al. (2001) MAP kinases. Chem Rev. PMID 11749383
- Zhu X et al. (2002) The role of mitogen-activated protein kinase pathways in Alzheimer's disease. Neurosignals. PMID 12566928
- Yang SH et al. (2003) Transcriptional regulation by the MAP kinase signaling cascades. Gene. PMID 14597384
- Huang EJ et al. (2003) Trk receptors: roles in neuronal signal transduction. Annu Rev Biochem. PMID 12676795
- Tanoue T et al. (2002) Docking interactions in the mitogen-activated protein kinase cascades. Pharmacol Ther. PMID 12191611
- Takeda K et al. (2002) Neuronal p38 MAPK signalling: an emerging regulator of cell fate and function in the nervous system. Genes Cells. PMID 12390245